A drug group

[Class]
  Anti-inflammatory

Name of this drug group: Nonsteroidal anti-inflammatory drug (NSAID)
KEGG drug group DG01504

[Members]
  Anti-inflammatory drug, pyrazolone
  DG01949  Anti-inflammatory drug, phenylbutazone
  DG00745  Phenylbutazone
  D00510  Phenylbutazone (JP19/USP/INN)
  D08363  Phenylbutazone calcium
  D08364  Phenylbutazone sodium
  D07262  Mofebutazone (INN)
  DG00746  Oxyphenbutazone
  D08324  Oxyphenbutazone (INN)
  D05319  Oxyphenbutazone hydrate
  D07263  Clofezone (JAN/INN)
  D01567  Ketophenylbutazone (JAN); Kebuzone (INN)
  D01305  Feprazone (JAN/INN)
  D01289  Suxibuzone (JAN/INN)
  D05451  Phenbutazone sodium glycerate (USAN)
  D08630  Tribuzone (prop.INN)
  D01776  Antipyrine (JP19/USP); Phenazone (INN)
  DG00827  Metamizole sodium
  D08190  Dipyrone (BAN)
  D01762  Dipyrone (USAN); Sulpyrine hydrate (JP19)
  D00556  Aminopyrine (JAN); Aminophenazone (INN)
  D01380  Isopropylantipyrine (JP19); Propyphenazone (INN)
  D01437  Nifenazone (JAN/INN)
  D01706  Migrenin (JP19)
  Anti-inflammatory drug, acetic acid derivatives
  DG01898  Anti-inflammatory drug, phenylacetic acid derivative
  DG00441  Diclofenac
  D07816  Diclofenac (USAN/INN)
  D00903  Diclofenac potassium (USP)  <US>
  D00904  Diclofenac sodium (JP19/USP)  <JP/US>
  D07817  Diclofenac diethylamine
  D07818  Diclofenac epolamine  <US>
  D07819  Diclofenac calcium
  D01252  Alclofenac (JAN/USP/INN)
  D01545  Aceclofenac (JAN/INN)
  D01344  Fenbufen (JP19/USAN/INN)
  DG00764  Felbinac
  D01675  Felbinac (JP19/USAN/INN)  <JP>
  D01841  Felbinac ethyl (JAN)
  DG01128  Bromfenac
  D07541  Bromfenac (INN)
  D03163  Bromfenac sodium (USAN); Bromfenac sodium hydrate (JP19)  <JP/US>
  DG01249  Amfenac
  D07443  Amfenac (INN)
  D01788  Amfenac sodium (USAN); Amfenac sodium hydrate (JAN)
  D01189  Metiazinic acid (JAN/INN)
  D01963  Ibufenac (JAN/USAN/INN)
  D04142  Fenclofenac (USAN/INN)
  D06143  Tifurac sodium (USAN)
  DG01899  Anti-inflammatory drug, indoleacetic acid derivative
  DG00241  Indometacin
  D00141  Indomethacin (USP); Indometacin (JP19/INN)  <JP/US>
  D01565  Indometacin farnesil (JAN)  <JP>
  D02110  Indomethacin sodium (USP); Indometacin sodium hydrate (JAN)  <JP>
  D01582  Acemetacin (JP19/INN)  <JP>
  D07266  Oxametacin (INN)
  DG00750  Proglumetacin
  D08427  Proglumetacin (INN)
  D01765  Proglumetacin maleate (JAN)
  D05995  Talmetacin (USAN/INN)
  D06364  Zidometacin (USAN/INN)
  D00120  Sulindac (JP19/USP/INN)  <US>
  DG00747  Tolmetin
  D02355  Tolmetin (USAN/INN)
  D00158  Tolmetin sodium (JAN/USP)  <US>
  D06382  Zomepirac sodium (USAN)
  DG00748  Bumadizone
  D07264  Bumadizone (INN)
  D07549  Bumadizone calcium salt hemihydrate
  D00315  Etodolac (JP19/USP/INN)  <JP/US>
  DG00749  Lonazolac
  D07265  Lonazolac (INN)
  D08142  Lonazolac calcium salt
  D01975  Fentiazac (JAN/USAN/INN)
  DG00751  Ketorolac
  D08104  Ketorolac (INN)
  D00813  Ketorolac tromethamine (USP)  <US>
  D01271  Bufexamac (JAN/INN)
  DG00765  Bendazac
  D01594  Bendazac (JAN/USAN/INN)  <JP>
  D07503  Bendazac lysine (BAN)
  D05143  Nepafenac (JAN/USAN/INN)  <JP/US>
  D01330  Clidanac (JAN/INN)
  D01718  Mofezolac (JAN/INN)
  D02944  Anirolac (USAN/INN)
  D03560  Clopirac (USAN/INN)
  D03727  Dexpemedolac (USAN/INN)
  D04144  Fenclorac (USAN/INN)
  D04638  Isoxepac (USAN/INN)
  D05404  Pemedolac (USAN/INN)
  D05619  Prodolic acid (USAN/INN)
  D05830  Sermetacin (USAN/INN)
  D06156  Tiopinac (USAN/INN)
  D07453  Amtolmetin guacil (INN)
  D07888  Eltenac (INN)
  D08021  Glucametacin (INN)
  Anti-inflammatory drug, oxicams
  DG00752  Piroxicam
  D00127  Piroxicam (JP19/USP/INN)  <US>
  D05511  Piroxicam betadex (USAN)
  D05512  Piroxicam cinnamate (USAN)
  D05513  Piroxicam olamine (USAN)
  D01767  Tenoxicam (JAN/USAN/INN)
  D07267  Droxicam (INN)
  D01866  Lornoxicam (JP19/USAN/INN)  <JP>
  D00969  Meloxicam (JAN/USP/INN)  <JP/US>
  D01397  Ampiroxicam (JP19/INN)
  D04003  Enolicam sodium (USAN)
  D04639  Isoxicam (USAN/INN)
  D05937  Sudoxicam (USAN/INN)
  D06082  Tesicam (USAN)
  Anti-inflammatory drug, propionic acid derivative
  DG00245  Ibuprofen
  D00126  Ibuprofen (JP19/USP/INN)  <JP/US>
  D01122  Ibuprofen piconol (JP19/USAN)  <JP>
  D04490  Ibuprofen aluminum (USAN)
  D06606  Ibuprofen lysine (USAN); Ibuprofen L-lysine (JAN)  <JP/US>
  D08058  Ibuprofen arginine salt
  D08059  Ibuprofen sodium
  D09760  Ibuprofen sodium (USAN)
  D12597  Ibuprofen trelamine (USAN)
  D12598  Ibuprofen trelamine hydrochloride (USAN)
  DG00455  Naproxen
  D00118  Naproxen (JP19/USP/INN)  <JP/US>
  D00970  Naproxen sodium (USP)  <US>
  D10017  Naproxen etemesil (USAN)
  DG00753  Ketoprofen
  D00132  Ketoprofen (JP19/USP/INN)  <JP/US>
  D08102  Ketoprofen lysine
  D08103  Ketoprofen sodium
  DG00754  Fenoprofen
  D02350  Fenoprofen (USAN/INN)
  D00968  Fenoprofen calcium (JAN/USP)  <US>
  D01344  Fenbufen (JP19/USAN/INN)
  D03080  Benoxaprofen (USAN/INN)
  D00452  Suprofen (JAN/USP/INN)
  D05515  Pirprofen (USAN/INN)
  DG00755  Flurbiprofen
  D00330  Flurbiprofen (JP19/USP/INN)  <JP/US>
  D01475  Flurbiprofen axetil (JAN)  <JP>
  D02290  Flurbiprofen sodium (USP)  <US>
  D10254  Esflurbiprofen (JAN/USAN)
  D04530  Indoprofen (USAN/INN)
  D01325  Tiaprofenic acid (JAN/INN)
  D00463  Oxaprozin (JP19/USP/INN)  <JP/US>
  D07268  Ibuproxam (INN)
  DG00756  Dexibuprofen
  D03715  Dexibuprofen (USAN/INN)
  D03718  Dexibuprofen lysine (USAN)
  D07219  Flunoxaprofen (INN)
  D01513  Alminoprofen (JP19/INN)
  D07269  Dexketoprofen (INN)
  D09568  Naproxcinod (USAN/INN)
  DG01251  Loxoprofen
  D08149  Loxoprofen (INN)
  D01709  Loxoprofen sodium hydrate (JP19)  <JP>
  D01865  Pelubiprofen (JAN/INN)
  D07141  Indobufen (INN)
  DG01250  Piketoprofen
  D08374  Piketoprofen (INN)
  D08375  Piketoprofen hydrochloride
  D01578  Pranoprofen (JP19/INN)  <JP>
  D01547  Zaltoprofen (JP19/INN)  <JP>
  D01185  Protizinic acid (JAN/INN)
  D01851  Mepranoprofen arbamel (JAN)
  D01874  Vedaprofen (JAN/USAN/INN)
  D03410  Carprofen (USP/INN)
  D03489  Cicloprofen (USAN/INN)
  D03540  Cliprofen (USAN/INN)
  D04273  Furaprofen (USAN/INN)
  D04277  Furobufen (USAN/INN)
  D05121  Naproxol (USAN/INN)
  D08153  Mabuprofen (INN)
  Anti-inflammatory drug, fenamic acid derivatives
  D00151  Mefenamic acid (JP19/USP/INN)  <JP/US>
  D01183  Tolfenamic acid (JAN/INN)
  DG00757  Flufenamic acid
  D01581  Flufenamic acid (JAN/USAN/INN)
  D01823  Ufenamate (JAN/INN)  <JP>
  D03254  Flufenamate aluminum (JAN)
  DG00758  Meclofenamic acid
  D02341  Meclofenamic acid (USAN/INN)
  D00169  Meclofenamate sodium (USP)  <US>
  D08162  Meclofenamate sodium
  D04102  Etofenamate (USAN/INN)
  D01267  Floctafenine (JAN/USAN/INN)
  Selective COX2 inhibitor
  DG01907  Anti-inflammatory drug, coxibs
  D00567  Celecoxib (JP19/USP/INN)  <JP/US>
  D00568  Rofecoxib (JAN/USAN/INN)
  D02709  Valdecoxib (USAN/INN)
  DG00759  Parecoxib
  D03716  Parecoxib (USAN/INN)
  D03717  Parecoxib sodium (USAN)
  D03710  Etoricoxib (USAN/INN)
  D03714  Lumiracoxib (USAN/INN)
  D10656  Polmacoxib (USAN/INN)
  D01974  Tilmacoxib (JAN/USAN/INN)
  D03689  Deracoxib (USAN)
  D03712  Firocoxib (USAN/INN)
  D04863  Mavacoxib (USAN)
  D08657  Apricoxib (USAN/INN)
  D00315  Etodolac (JP19/USP/INN)  <JP/US>
  D01866  Lornoxicam (JP19/USAN/INN)  <JP>
  D00969  Meloxicam (JAN/USP/INN)  <JP/US>
  D00425  Nabumetone (JP19/USP/INN)  <JP/US>
  D01547  Zaltoprofen (JP19/INN)  <JP>
  Anti-inflammatory drug, salicylic acid derivatives
  DG00015  Acetylsalicylic acid
  D00109  Aspirin (JP19/USP); Aspalon (JAN)  <JP>
  D05181  Aspirin aluminum (JP19)
  D07579  Aspirin calcium salt
  D07580  Aspirin DL-lysine (JAN)
  D07581  Aspirin magnesium salt
  D07582  Aspirin sodium
  D12595  Aspirin trelamine (USAN)
  D12596  Aspirin trelamine hydrochloride (USAN)
  D07421  Aloxiprin (INN)
  D00810  Choline salicylate (JAN/USAN/INN)
  D00566  Sodium salicylate (JP19/USP)  <JP>
  D01811  Salicylamide (JAN/USP/INN)
  D00428  Salsalate (USP/INN); Sasapyrine (JAN)
  D01466  Ethenzamide (JP19/INN)  <JP>
  D07290  Dipyrocetyl (INN)
  D07291  Benorilate (INN)
  D00130  Diflunisal (JAN/USP/INN)  <US>
  D07292  Guacetisal (INN)
  D03385  Carbaspirin calcium (USAN); Carbasalate calcium (INN)
  D07293  Imidazole salicylate (INN)
  D00448  Sulfasalazine (USP/INN); Salazosulfapyridine (JP19)  <JP/US>
  D00377  Mesalamine (USP); Mesalazine (JP19/INN)  <JP/US>
  DG00099  Olsalazine
  D08295  Olsalazine (INN)
  D00727  Olsalazine sodium (USAN)  <US>
  DG00100  Balsalazide
  D07488  Balsalazide (INN)
  D02715  Balsalazide disodium (USP)  <US>
  D08501  Trolamine salicylate (USP)
  D01087  Methyl salicylate (JP19/NF)  <JP>
  DG01920  Thiosalicylic acid
  D08586  Thiosalicylic acid
  D00971  Sodium thiosalicylate
  D00827  Magnesium salicylate (USP)
  D01557  Glycol salicylate (JAN)
  D04145  Fendosal (USAN/INN)
  D04206  Flufenisal (USAN/INN)
  D05788  Salcolex (USAN)
  D05998  Talosalate (USAN/INN)
  D05791  Salicylate meglumine (USAN)
  D07824  Diethylamine salicylate
  D07991  Fosfosal (INN)
  D05789  Salethamide maleate (USAN)
  D05793  Salnacedin (USAN/INN)
  D07612  Sodium salamidacetate
  D08275  Niflumic acid (INN)
  Benzydamine
  D07516  Benzydamine (INN)
  D01410  Benzydamine hydrochloride (JAN/USAN)
  D07517  Benzydamine salicylate
  D01049  Nimesulide (JAN/INN)
  Guaiazulen
  D01037  1,4-Dimethyl-7-isopropylazulene (JAN)  <JP>
  D02075  Sodium gualenate (INN)
  D02706  Sodium gualenate hydrate (JAN)  <JP>
  Tiaramide
  D08592  Tiaramide (INN)
  D01341  Tiaramide hydrochloride (JP19/USAN)  <JP>
  D01661  Bucolome (JAN/INN)  <JP>
  D02264  Dipotassium glycyrrhizinate (JAN)
  D01353  Emorfazone (JP19/INN)
  D01394  Epirizole (JP19/USAN)
  D03652  Darbufelone mesylate (USAN)
  D05598  Pravadoline maleate (USAN)
